Pathway figure: The major pathophysiological pathways in Huntington's disease (HD)
Paper: Preclinical and Clinical Investigations of Mood Stabilizers for Huntington's Disease: What Have We Learned?. Lisa Scheuing, et al. Int J Biol Sci. 2014;10(9):1024-1038. PMC4183923, F1
Possible Homo sapiens genes, matched automatically to the figure's text: TP53, TP63, TP73, BCL2, BDNF, BDNF-AS, ATP8A2, PPARGC1A, REST

Caption: The major pathophysiological pathways in Huntington's disease (HD). Mutant huntingtin (mHtt) protein disrupts many normal physiological processes and leads to unbalanced homeostasis of apoptotic molecules, deficits in autophagy, axonal transport impairment, transcriptional dysregulation, reduced cellular neurotrophic support, mitochondrial abnormalities, and glutamate excitotoxicity. mHtt disturbs the balance between pro-apoptotic (such as Bax and p53) and cell survival (such as Bcl-2 and Bcl-xl) molecules. Transcriptional regulation is disrupted in HD; as described in the text, mHtt allows REST translocation to the nucleus resulting in repression of genes including BDNF. As a result of decreased BDNF axonal transport and repression of gene transcription by REST, neurotrophic support of cells is diminished in HD. Impaired axonal transport of autophagosomes also increases autophagy deficits observed in HD. Mitochondrial abnormalities in HD include decreased ATP production and PGC-1a expression, as well as increased cytochrome c release which leads to cell apoptosis. Glutamate excitotoxicity, caused by hyperactivation of excitatory amino acid receptors that increase cell ion permeability and lead to intracellular calcium overload and ultimately cell death, is strongly implicated in HD. The pointed arrows indicate that mHtt increases the described physiological pathway; arrows with blocked ends indicate prevention of a physiological event.
